Regulon: S15 regulon
Species: Clostridium sp. SS2/1
Database: RegPrecise 3
Biological process: Ribosome biogenesis
Regulator family: RF00114
Regulog: S15 - Clostridiaceae
Regulator type: RNA regulatory element
Size: 1 genes in 1 operons
Method: comparative genomics reconstruction; positions are relative to the first gene's start codon

Regulated operons:
Operon rpsO
  Element: ATTTCATCAGAAAAG... at 3 (score 30.2)
  rpsO (CLOSS21_00008): SSU ribosomal protein S15p (S13e)
